MNXR187330: pyroglutamyl-peptidase I

Reaction: H(+) (MNXM1) + 5-oxo-L-proline (MNXM722719) + N-Terminal amino acid (MNXM729030) = Protein-N-terminal-5-oxo-prolines (MNXM744337) + H2O (WATER)
Mass and charge balanced.
Compounds:
- H(+) (MNXM1; mnx:PROTON), H, charge 1, SMILES [H+]
- 5-oxo-L-proline (MNXM722719; chebi:58402), C5H6NO3, charge -1, SMILES O=C1CC[C@@H](C(=O)[O-])N1
- N-Terminal amino acid (MNXM729030; keggC:C01076), C2H3NO*2, charge 0, SMILES [*]C(=O)[C@H]([*])N
- Protein-N-terminal-5-oxo-prolines (MNXM744337; seedM:cpd37002), C7H8N2O3*2, charge 0, SMILES [*]C(=O)[C@H]([*])NC(=O)[C@@H]1CCC(=O)N1
- H2O (WATER; mnx:WATER), H2O, charge 0, SMILES [H]O[H]
EC numbers: 3.4.19.3 (pyroglutamyl-peptidase I)

The same reaction in each source database:
- ModelSEED rxn47211: H2O + Protein-N-terminal-5-oxo-prolines = 5-Oxoproline + N-Terminal amino acid
